Usp8 (MGI:MGI:1934029)
Organism: Mus musculus
Type: Gene Ontology causal activity model

Annotated activities:
- Usp8 has cysteine-type deubiquitinase activity [sequence orthology: GO_REF:0000008]
- Usp8 acts causally upstream of or within protein deubiquitination [sequence orthology: GO_REF:0000008]
- Usp8 acts causally upstream of or within Ras protein signal transduction [physical interaction: PMID 11500497]
- Usp8 acts causally upstream of or within mitotic cytokinesis [sequence orthology: GO_REF:0000008]
- Usp8 has protein binding; input Stam2 [physical interaction: PMID 10982817]
- Usp8 has protein binding; input Grb2 [physical interaction: PMID 10982817]
- Usp8 has protein binding; input Dnajb3 [physical interaction: PMID 15342353]
- Usp8 has protein binding; input Stam [physical interaction: PMID 10982817]
Other statements:
- Usp8 (located in acrosomal membrane) [direct assay: PMID 15342353]
- Usp8 (located in cytoplasm) [sequence orthology: GO_REF:0000008]
- Usp8 (located in intracellular anatomical structure) [direct assay: PMID 11500497]
- Usp8 (located in midbody) [sequence orthology: GO_REF:0000008]